ginsenoside Rk3
Mus musculus, Comparative Toxicogenomics Database, MeSH C472075

Interactions in context:
- [Xiao-Ke-An results in increased abundance of ginsenoside Rk3] which results in decreased activity of DPP4 protein (PMID 32535096)
